MNXR155045: Carnitine acyltransferase II (C16:1(2E))-CoA forming)

Reaction: (2E)-hexadecenoyl-l-carnitine (MNXM1093112) + CoA (MNXM727276) = (2E)-hexadecenoyl-CoA (MNXM1104633) + (R)-carnitine (MNXM1105737)
Not balanced or not checked.
Compounds:
- (2E)-hexadecenoyl-l-carnitine (MNXM1093112; biggM:hd2crn)
- CoA (MNXM727276; chebi:57287), C21H32N7O16P3S, charge -4, SMILES CC(C)(COP(=O)([O-])OP(=O)([O-])OC[C@H]1O[C@@H](N2C=NC3=C2N=CN=C3N)[C@H](O)[C@@H]1OP(=O)([O-])[O-])[C@@H](O)C(=O)NCCC(=O)NCCS
- (2E)-hexadecenoyl-CoA (MNXM1104633; chebi:61526), C37H60N7O17P3S, charge -4, SMILES CCCCCCCCCCCCC/C=C/C(=O)SCCNC(=O)CCNC(=O)[C@H](O)C(C)(C)COP(=O)([O-])OP(=O)([O-])OC[C@H]1O[C@@H](N2C=NC3=C2N=CN=C3N)[C@H](O)[C@@H]1OP(=O)([O-])[O-]
- (R)-carnitine (MNXM1105737; chebi:16347), C7H15NO3, charge 0, SMILES C[N+](C)(C)C[C@H](O)CC(=O)[O-]

The same reaction in each source database:
- BiGG CAT21612E_m (Carnitine acyltransferase II (C16:1(2E))-CoA forming)): L-Carnitine + Trans-Hexadec-2-enoyl-CoA = Coenzyme A + (2E)-hexadecenoyl-l-carnitine
